# PRSS23
Organism: Homo sapiens
Identifier: O95084
Protein name: Serine protease 23

Regulation collected from pathway and interaction resources:
GRK6 (G protein-coupled receptor kinase 6) acts on PRSS23 [HPRD, PhosphoPoint, SPIKE; PMID 16169070]
PDPK1 (3-phosphoinositide-dependent protein kinase 1) acts on PRSS23 [HPRD, PhosphoPoint, SPIKE; PMID 16169070]
ESR1 (Estrogen receptor) induces transcription of PRSS23 [ExTRI, HTRIdb, NTNU.Curated, PAZAR, ReMap, DoRothEA confidence B; PMID 22291950, 18414489]
AR (Androgen receptor) regulates transcription of PRSS23 [HTRIdb; PMID 20610535]
FOXP3 (Forkhead box protein P3) regulates transcription of PRSS23 [HTRIdb; PMID 20554955]
Binding partners, no direction known: ACTG1 [HPRD, SPIKE; PMID 16169070]; B2M [HPRD, SPIKE; PMID 16169070]; EFNA3 [HPRD, SPIKE; PMID 16169070]; FXR1 [HPRD, SPIKE; PMID 16169070]; GATD1 [HPRD, SPIKE; PMID 16169070, 17145710]; HSPA4 [HPRD, SPIKE; PMID 16169070, 16713569]; MAPK8IP2 [HPRD, SPIKE; PMID 16169070]; NCAPD3 [HPRD, SPIKE; PMID 16169070]; NIPBL [HPRD, SPIKE; PMID 16169070]; NOC4L [HPRD, SPIKE; PMID 16169070, 17145710]; ODF2L [HPRD, SPIKE; PMID 16169070, 17145710]; PHF23 [HPRD, SPIKE; PMID 16169070, 17145710]; PPIA [HPRD, SPIKE; PMID 16169070]; RACGAP1 [HPRD, SPIKE; PMID 16169070]; RECQL4 [HPRD, SPIKE; PMID 16169070]; SHMT1 [HPRD, SPIKE; PMID 16169070]; SLC25A6 [HPRD, SPIKE; PMID 16169070]; TCF12 [HPRD, SPIKE; PMID 16169070]; TRAPPC4 [HPRD, SPIKE; PMID 16169070]

Intercellular roles and location: extracellular, intracellular, secreted, secreted enzyme, secreted peptidase